# Gibberellin A37 open lactone
KEGG compound C11859

Properties:
- Formula: C20H28O6
- Exact mass: 364.1886
- Mol weight: 364.43

Reactions:
- Gibberellin A14 <=> Gibberellin A37 open lactone (R06324)
- Gibberellin A37 open lactone <=> Gibberellin A36 (R06325)
- Gibberellin A15 open lactone <=> Gibberellin A37 open lactone (R06334)

Pathways:
- Diterpenoid biosynthesis (map00904)
- Metabolic pathways (map01100)
- Biosynthesis of secondary metabolites (map01110)

Modules:
- Gibberellin A1 biosynthesis, GGPP => GA1 (M00929)

Classification:
- Lipids > PR  Prenol lipids > PR01 Isoprenoids > PR0104 C20 isoprenoids (diterpenes) > PR010417 Gibberellins
- Phytochemical compounds > Terpenoids > Diterpenoids (C20) > Gibberellins

Cross-references:
- PubChem: 14021
- ChEBI: 182499 29596
- LIPIDMAPS: LMPR0104170016
- J-GLOBAL: J2.777.642F
